# Ubiquitous AP-1 Adaptor complex, sigma1b variant
Organism: Homo sapiens
Complex Portal accession: CPX-5048
Also called: AP-1 complex; AP-1A complex; AP-1 complex, sigma1b variant; Adaptor protein complex 1
Assembly: Heterotetramer

Adaptor complex that orchestrates the formation of membrane coats that mediate cargo selection and vesicle budding, for example by linking clathrin to the membrane surface of trans-Golgi network vesicles. Also recruits proteins involved in downstream vesicle functions such as motility, vesicle tethering and fusion with the target organelle. Required for the biogenesis of specialised organelles of the endosomal-lysosomal system, such as melanosomes and platelet dense granules. Once RAB32 (Q13637) and RAB38 (P57729) are activated by BLOC-3 (CPX-5043), they interact with AP-3 (CPX-5051 and CPX-5052), AP-1 and BLOC-2 (CPX-5044) complexes which function as adaptor complexes on early/recycling endosome tubules, where cargoes are loaded into vesicles or transport intermediates and transported to nascent melanosomes and platelet dense granules. Mutations in AP1S2 are related to the Pettigrew syndrome.

Properties: Member of the adaptor protein (AP) complex family, which includes AP-1, AP-2, AP-3, AP-4 and AP-5 complex. All AP complexes are made of four different types of adaptin chains: one small sigma chain; one medium mu chain; and two large chains, a beta and gamma in AP-1, alpha in AP-2, delta in AP-3, epsilon in AP-4 and zeta in AP-5. AP complexes also share similar structure, constituted of an 90 x 70 x 70 A globular core or head flanked by two approximately 30 A globular appendages or ears. The stalk or hinge that joins the head to the ears is thought to be flexible because the disposition of the ears with respect to the head can vary.

Gene Ontology: lysosomal membrane (GO:0005765); vesicle-mediated transport (GO:0016192); AP-1 adaptor complex (GO:0030121); trans-Golgi network membrane (GO:0032588); clathrin binding (GO:0030276); early endosome (GO:0005769); platelet dense granule organization (GO:0060155); melanosome assembly (GO:1903232); cargo adaptor activity (GO:0140312)

Components:
1. AP1G1 (AP-1 complex subunit gamma-1, UniProt O43747), 1 copy
2. AP1S2 (AP-1 complex subunit sigma-2, UniProt P56377), 1 copy
3. AP1B1 (AP-1 complex subunit beta-1, UniProt Q10567), 1 copy
4. AP1M1 (AP-1 complex subunit mu-1, UniProt Q9BXS5), 1 copy

Disease: X-linked intellectual disability - Dandy-Walker malformation - basal ganglia disease - Seizures [Orphanet:1568]: X-linked Dandy-Walker malformation with intellectual disability, basal ganglia disease and seizures (XDIBS), or Pettigrew syndrome is a central nervous system malformation characterized by severe intellectual deficit, early hypotonia with progression to spasticity and contractures, choreoathetosis, seizures, dysmorphic face (long face with prominent forehead), and brain imaging abnormalities such as Dandy-Walker malformation (see this term), and iron deposition.
Reactome: R-HSA-167717, R-HSA-2130687, R-HSA-432702, R-HSA-350811
Evidence: biological system reconstruction evidence based on inference from background scientific knowledge used in manual assertion (ECO:0005547)
References: PMID 17186471, PMID 25387275, PMID 23247405, PMID 10611976